One subsystem of ic_1306, a genome-scale metabolic model of Escherichia coli CFT073: 8 reactions and 10 genes.

1. Isocitrate lyase, EC 4.1.3.1
   Isocitrate → Glyoxylate + Succinate  (cytosol)
   Genes: C_RS23555
   Rhea 13248, 13245; KEGG R00479; MetaNetX MNXR100789

2. Malate synthase, EC 2.3.3.9
   Acetyl-CoA + Glyoxylate + H2O → CoA + H+ + L-Malate  (cytosol)
   Genes: C_RS23550 or C_RS17570
   Rhea 18181, 18182; KEGG R00472; MetaNetX MNXR101347

3. Malic enzyme (NAD), EC 1.1.1.38, 1.1.1.39
   L-Malate + NAD+ → CO2 + NADH + Pyruvate  (cytosol)
   Genes: C_RS08975
   Rhea 12655, 12654; KEGG R00214; MetaNetX MNXR101446

4. Malic enzyme (NADP), EC 1.1.1.40
   L-Malate + NADP+ → CO2 + NADPH + Pyruvate  (cytosol)
   Genes: C_RS14195
   Rhea 18255, 18256; KEGG R00216; MetaNetX MNXR101443

5. Inorganic triphosphatase, EC 3.6.1.25
   H2O + Inorganic triphosphate → H+ + Phosphate + Diphosphate  (cytosol)
   Genes: C_RS14345 or C_RS15725
   Rhea 14158, 14160; KEGG R00138; MetaNetX MNXR103069

6. Inorganic diphosphatase, EC 3.6.1.1
   H2O + Diphosphate → H+ + 2 Phosphate  (cytosol)
   Genes: C_RS15725 or C_RS25140 or C_RS14345
   Rhea 24577, 24576; KEGG R00004; MetaNetX MNXR100808

7. Phosphoenolpyruvate carboxylase, EC 4.1.1.31
   CO2 + H2O + Phosphoenolpyruvate → H+ + Oxaloacetate + Phosphate  (cytosol)
   Genes: C_RS23230
   Rhea 23073, 23072; KEGG R00345; MetaNetX MNXR103096

8. Phosphoenolpyruvate carboxykinase, EC 4.1.1.49
   ATP + Oxaloacetate → ADP + CO2 + Phosphoenolpyruvate  (cytosol)
   Genes: C_RS19775
   Rhea 18620, 18618; KEGG R00341; MetaNetX MNXR103099

Subsystem: Anaplerotic Reactions